5-phospho-alpha-D-ribose 1-diphosphate biosynthesis in Baumannia cicadellinicola subsp. Homalodisca coagulata

Class: Metabolic intermediate biosynthesis

Sub-pathway: 5-phospho-alpha-D-ribose 1-diphosphate from D-ribose 5-phosphate (route I)
Step 1 of 1: Ribose-phosphate pyrophosphokinase, gene prs (BCI_0293), UniProt Q1LTH2, EC 2.7.6.1
  D-ribose 5-phosphate + ATP = 5-phospho-alpha-D-ribose 1-diphosphate + AMP + H(+) [RHEA:15609]
  Cofactors: Mg(2+)
  Location: Cytoplasm
  Function: Involved in the biosynthesis of the central metabolite phospho-alpha-D-ribosyl-1-pyrophosphate (PRPP) via the transfer of pyrophosphoryl group from ATP to 1-hydroxyl of ribose-5-phosphate (Rib-5-P).
  Evidence for the pathway: by sequence model
